MNXR110517: R06765

Reaction: 3-amino-4,7-dihydroxycoumarin = 2-Hydroxy-beta-keto-L-tyrosyl-[pcp]
Not balanced or not checked.
Compounds:
- 3-amino-4,7-dihydroxycoumarin (MNXM6084; chebi:74156), C9H6NO4, charge -1, SMILES NC1=C(O)C2=CC=C([O-])C=C2OC1=O
- 2-Hydroxy-beta-keto-L-tyrosyl-[pcp] (MNXM6727; chebi:31083), C9H8NO4S*, charge 0, SMILES [*]SC(=O)[C@@H](N)C(=O)C1=CC=C(O)C=C1O

The same reaction in each source database:
- KEGG R06765: 2-Hydroxy-beta-keto-L-tyrosyl-[pcp] <=> 3-Amino-4,7-dihydroxycoumarin
- ModelSEED rxn07164 (R06765): 2-Hydroxy-beta-keto-L-tyrosyl-[pcp] = 3-Amino-4,7-dihydroxycoumarin
